Reaction: NAD+ + 2,3-Butanediol <-> Unknown + NADH + H+ (SABIO-RK)

Ovis aries: L-iditol 2-dehydrogenase (EC 1.1.1.14), SORD (P07846). Source: Substrate specificity of sheep liver sorbitol dehydrogenase (PMID 9461546).
  NAD+ + 2,3-Butanediol => H+ + Unknown + NADH; tissue liver; pH 7.4, 23.5 °C; kcat/Km(2,3-Butanediol) 5600 M^-1 s^-1, Km(2,3-Butanediol) 0.09 M, concentration(2,3-Butanediol) 0.018 to 0.45 M, concentration(NAD+) 0.001 M, kcat 0.5 s^-1
  NAD+ + 2,3-Butanediol => H+ + NADH + Unknown; tissue liver; pH 9.9, 23.5 °C; concentration(2,3-Butanediol) 0.0226 to 0.565 M, concentration(NAD+) 0.001 M, kcat 1.5 s^-1, Km(2,3-Butanediol) 0.113 M, kcat/Km(2,3-Butanediol) 1.3e+04 M^-1 s^-1